Prazosin
Homo sapiens, Comparative Toxicogenomics Database, MeSH D011224

Prazosin binds to protein:
- ADRA1A (PMID 7536677)
- ADRA1B (PMID 8183249)
- ADRA1D (PMID 15493479)

Prazosin results in increased activity of protein:
- CASP8, CASP9 (PMID 26449523)
- REN (PMID 6173514)

Prazosin results in decreased activity of protein:
- SLC22A1, SLC22A3 (PMID 12110607)
- REN (PMID 7023672)

Prazosin results in increased expression of mRNA:
- CYP1A1 (PMID 15627480)

Interactions in context:
- ABCB1 protein affects the transport of Prazosin (PMID 15616150)
- 6-OH-BDE-47 inhibits the reaction [ABCG2 protein results in increased export of Prazosin] (PMID 28031414)
- ABCG2 protein results in increased export of Prazosin (PMID 28031414)
- 1-(2-(3-methoxyphenyl)ethyl)phenoxy-3-(dimethylamino)-2-propanol inhibits the reaction [Prazosin binds to ADRA1A protein] (PMID 11937776)
- ADRA1A protein binds to Prazosin (PMID 20030735)
- alfuzosin inhibits the reaction [Prazosin binds to ADRA1A protein] (PMID 8196478)
- Epinephrine inhibits the reaction [ADRA1A protein binds to Prazosin] (PMID 20030735)
- Ketanserin inhibits the reaction [Prazosin binds to ADRA1A protein] (PMID 11937776)
- Norepinephrine inhibits the reaction [ADRA1A protein binds to Prazosin] (PMID 20030735)
- Oxymetazoline inhibits the reaction [ADRA1A protein binds to Prazosin] (PMID 20030735)
- Oxymetazoline inhibits the reaction [Prazosin binds to ADRA1A protein] (PMID 8196478)
- Prazosin binds to and results in decreased activity of ADRA1A protein (PMID 15627480)
- Prazosin inhibits the reaction [[Phenylephrine results in increased activity of ADRA1A protein] which results in decreased transport of Potassium] (PMID 15365637)
- sarpogrelate inhibits the reaction [Prazosin binds to ADRA1A protein] (PMID 11937776)
- xylometazoline inhibits the reaction [ADRA1A protein binds to Prazosin] (PMID 20030735)
- 1-(2-(3-methoxyphenyl)ethyl)phenoxy-3-(dimethylamino)-2-propanol inhibits the reaction [Prazosin binds to ADRA1B protein] (PMID 11937776)
- ADRA1B protein binds to Prazosin (PMID 20030735)
- Epinephrine inhibits the reaction [ADRA1B protein binds to Prazosin] (PMID 20030735)
- Ketanserin inhibits the reaction [Prazosin binds to ADRA1B protein] (PMID 11937776)
- Norepinephrine inhibits the reaction [ADRA1B protein binds to Prazosin] (PMID 20030735)
- Oxymetazoline inhibits the reaction [ADRA1B protein binds to Prazosin] (PMID 20030735)
- sarpogrelate inhibits the reaction [Prazosin binds to ADRA1B protein] (PMID 11937776)
- xylometazoline inhibits the reaction [ADRA1B protein binds to Prazosin] (PMID 20030735)
- 1-(2-(3-methoxyphenyl)ethyl)phenoxy-3-(dimethylamino)-2-propanol inhibits the reaction [Prazosin binds to ADRA1D protein] (PMID 11937776)
- ADRA1D protein binds to Prazosin (PMID 20030735)
- Epinephrine inhibits the reaction [ADRA1D protein binds to Prazosin] (PMID 20030735)
- Ketanserin inhibits the reaction [Prazosin binds to ADRA1D protein] (PMID 11937776)
- Norepinephrine inhibits the reaction [ADRA1D protein binds to Prazosin] (PMID 20030735)
- Oxymetazoline inhibits the reaction [ADRA1D protein binds to Prazosin] (PMID 20030735)
- sarpogrelate inhibits the reaction [Prazosin binds to ADRA1D protein] (PMID 11937776)
- xylometazoline inhibits the reaction [ADRA1D protein binds to Prazosin] (PMID 20030735)
- Prazosin inhibits the reaction [Norepinephrine binds to and results in increased activity of ADRA2A protein] (PMID 10742289)
- Prazosin inhibits the reaction [Phenylephrine promotes the reaction [Brimonidine Tartrate binds to and results in increased activity of ADRA2A protein]] (PMID 10742289)
- Prazosin inhibits the reaction [Norepinephrine results in increased secretion of CCL5 protein] (PMID 16782692)
- Prazosin inhibits the reaction [Norepinephrine results in increased secretion of CXCL8 protein] (PMID 16782692)
- Prazosin promotes the reaction [Benzo(a)pyrene results in increased expression of CYP1A1 mRNA] (PMID 15627480)
- [Norepinephrine co-treated with Prazosin] results in decreased expression of FN1 protein (PMID 11821714)
- Prazosin inhibits the reaction [SLC22A1 protein results in increased uptake of 1-Methyl-4-phenylpyridinium] (PMID 12110607)
- Prazosin inhibits the reaction [SLC22A2 protein results in increased uptake of 4-(4-dimethylaminostyryl)-1-methylpyridinium] (PMID 21599003)
- Prazosin inhibits the reaction [SLC22A3 protein results in increased uptake of 1-Methyl-4-phenylpyridinium] (PMID 12110607)

Effects on cell and tissue processes:
- bafilomycin A1 inhibits the reaction [Prazosin results in increased apoptotic process], in K562 Cells (PMID 26449523)
- Prazosin results in increased apoptotic process, in K562 Cells (PMID 26449523)
- Prazosin inhibits the reaction [Norepinephrine results in increased calcium-mediated signaling], in Hepatic Stellate Cells, Cells, Cultured (PMID 16782692)
- bafilomycin A1 inhibits the reaction [Prazosin results in decreased cell population proliferation], in K562 Cells (PMID 26449523)
- bafilomycin A1 inhibits the reaction [Prazosin results in decreased cell population proliferation], in Thyroid Gland, Cell Line, Tumor (PMID 26449523)
- Chloroquine inhibits the reaction [Prazosin results in decreased cell population proliferation], in K562 Cells (PMID 26449523)
- Chloroquine inhibits the reaction [Prazosin results in decreased cell population proliferation], in Blood, Cell Line, Tumor (PMID 26449523)
- Chloroquine inhibits the reaction [Prazosin results in decreased cell population proliferation], in Thyroid Gland, Cell Line, Tumor (PMID 26449523)
- methyl-beta-cyclodextrin inhibits the reaction [Prazosin results in decreased cell population proliferation], in K562 Cells (PMID 26449523)
- methyl-beta-cyclodextrin inhibits the reaction [Prazosin results in decreased cell population proliferation], in Thyroid Gland, Cell Line, Tumor (PMID 26449523)
- Prazosin results in decreased cell population proliferation, in K562 Cells (PMID 26449523)
- Prazosin results in decreased cell population proliferation, in Blood, Cell Line, Tumor (PMID 26449523)
- Prazosin results in decreased cell population proliferation, in Thyroid Gland, Cell Line, Tumor (PMID 26449523)
- Prazosin results in decreased regulation of blood pressure, in Cardiovascular System (PMID 2913765, 2953239)
- Prazosin results in decreased regulation of organ growth, in Heart Ventricles (PMID 2953239)
- Prazosin affects the reaction [Clonidine results in increased vasoconstriction], in Forearm (PMID 15802370)
- Prazosin affects the reaction [Dexamethasone results in increased vasoconstriction], in Forearm (PMID 15802370)
- Prazosin inhibits the reaction [Phenylephrine results in increased vasoconstriction], in Forearm (PMID 15802370)
- Prazosin results in increased vasodilation, in Cardiovascular System (PMID 102028)
